1-18:0-2-18:3-phosphatidylserine (cpd25188) in ModelSEED biochemistry

formula C42H75NO10P, charge -1, mass 785.0; SMILES CC/C=C\C/C=C\C/C=C\CCCCCCCC(=O)O[C@H](COC(=O)CCCCCCCCCCCCCCCCC)COP(=O)([O-])OC[C@H]([NH3+])C(=O)[O-]; InChIKey FJJVJFAWOZTCBP-XCOFVSEPSA-M

Synonyms: 1-octadecanoyl-2-(9Z,12Z,15Z-octadecatrienoyl)-sn-glycero-3-phosphoserine; 18:0-18:3-PS; phosphatidyl-L-serine (1-18:0-2-18:3)

MetaCyc CPD-8339

Formed in:
- H2O [inside] + ATP [inside] + 1-18:0-2-18:3-phosphatidylserine [inside] => ADP [inside] + Phosphate [inside] + H+ [inside] + 1-18:0-2-18:3-phosphatidylserine [outside] (rxn18276, EC 3.6.3.1)
- L-Serine + 1-18:0-2-18:3-phosphatidylethanolamine <=> Aminoethanol + 1-18:0-2-18:3-phosphatidylserine (rxn23683, EC 2.7.8.29)
Consumed in:
- H+ + 1-18:0-2-18:3-phosphatidylserine => CO2 + 1-18:0-2-18:3-phosphatidylethanolamine (rxn36966, EC 4.1.1.65)